protoansatrienin (cpd46228) in ModelSEED biochemistry

formula C25H33NO5, charge 0, mass 427.539; SMILES C/C1=C/CCc2cc(O)cc(c2)NC(=O)C[C@@H](O)/C=C/C=C/C=C/C[C@H](O)[C@H](C)[C@H]1O; InChIKey KXWDPYXMNSFEBO-OOQGWFPMSA-N

Synonyms: protomycotrienin

MetaCyc CPD-21977

Formed in:
- nonaketide-[ansatrienin PKS] <=> Polyketide-ACP-Proteins + protoansatrienin (rxn57545)
Consumed in:
- S-Adenosyl-L-methionine + protoansatrienin <=> S-Adenosyl-homocysteine + H+ + 3-O-methylprotoansatrienin (rxn59876)